MNXR194202: reaction in the MetaNetX namespace

Reaction: (5Z,8Z,11Z,14Z)-eicosatetraenoate (MNXM1107770) + glycine (MNXM29) = N-(5Z,8Z,11Z,14Z)-eicosatetraenoyl-glycine (MNXM1108247) + H2O (WATER)
Mass and charge balanced.
Compounds:
- (5Z,8Z,11Z,14Z)-eicosatetraenoate (MNXM1107770; chebi:32395), C20H31O2, charge -1, SMILES CCCCC/C=C\C/C=C\C/C=C\C/C=C\CCCC(=O)[O-]
- glycine (MNXM29; chebi:57305), C2H5NO2, charge 0, SMILES [NH3+]CC(=O)[O-]
- N-(5Z,8Z,11Z,14Z)-eicosatetraenoyl-glycine (MNXM1108247; chebi:59002), C22H34NO3, charge -1, SMILES CCCCC/C=C\C/C=C\C/C=C\C/C=C\CCCC(=O)NCC(=O)[O-]
- H2O (WATER; mnx:WATER), H2O, charge 0, SMILES [H]O[H]

The same reaction in each source database:
- Rhea 64108: N-(5Z,8Z,11Z,14Z)-eicosatetraenoyl-glycine + H2O = (5Z,8Z,11Z,14Z)-eicosatetraenoate + glycine
